Anoctamins
Organism: Homo sapiens
Source: HGNC, mainclass

Members (10):
ANO1, ANO10, ANO2, ANO3, ANO4, ANO5, ANO6, ANO7, ANO8, ANO9